Pathway figure: Signaling pathways involved in cardiac  fibrosis
Paper: Molecular Interplay in Cardiac Fibrosis: Exploring the Functions of RUNX2, BMP2, and Notch. Pavel Docshin, et al. Rev Cardiovasc Med. 2024 Oct;25(10). PMC11522771, F2
Candidate Homo sapiens genes, from OCR of the figure and alias matching: BMP2, SMAD6, SMAD2, SMAD3, SMOC1, SMURF1

Caption: Schematic diagram of signaling pathways involved in cardiac fibrosis. It depicts two primary signaling cascades: the transforming growth factor beta (TGFβ) pathway on the left and the bone morphogenetic protein 2 (BMP2) pathway on the right, both converging on SMAD proteins (refers to homologies with C. elegans SMA (“small” worm phenotype) and Drosophila MAD (“mothers against decapentaplegic”) genes), which are critical mediators of fibrosis. In the TGFβ pathway, the receptor is shown activating SMAD2/3 complexed with Smad anchor for receptor activation (SARA). This complex subsequently activates Rho-associated kinase (ROCK), a downstream effector known to promote fibrosis, leading to the pathological remodeling of cardiac tissue, which is illustrated by a cluster of myocardial cells interlaced with fibrotic tissue. The BMP2 pathway involves SMAD6. Notably, SMAD6 forms a complex with Smurf1 (Smad ubiquitination regulatory factor 1), which negatively regulates the TGFβ pathway, providing a potential anti-fibrotic mechanism. Secreted protein acidic and rich in cysteine (SPARC)-related modular calcium binding 1 (SMOC1) is depicted as an inhibitor, shown by a downward red arrow, which suggests that it reduces the activity of SMADs or other intermediaries in the pathway, potentially leading to a decrease in fibrotic response. This figure was created with BioRender.com
